Dibenzothiophene Desulfurization degradation pathway (EAWAG Biocatalysis/Biodegradation Database)

Dibenzothiophene Desulfurization Map
This pathway is the first that purposely does not continue to intermediary metabolism. Dibenzothiophene (DBT) is a model compound for organic sulfur in fossil fuels, and its desulfurization pathway removes this sulfur (Gray et al., 1996). The UM-BBD has a separate DBT degradation pathway, but in the words of Dr. Kevin Gray (personal communication, 1996):
"We know that in this species of Rhodococcus the pathway does not continue; i.e., it stops at 2-hydroxybiphenyl (HBP) and the HBP is released into the medium. The sulfur product is incorporated into cellular biomass via sulfur assimilation pathways. That actually is the beauty of this system as far as desulfurization of fossil fuels is concerned: we do not decrease the carbon content (the 'fuel value') of our substrate molecule. If all we wanted to do was degrade the dibenzothiophene (DBT) to carbon (and energy) we would have chosen an easier and more efficient enzyme system like the biphenyl or naphthalene degradation pathways (which will mineralize DBT). However we don't want to 'degrade' DBT just 'transform' it into another molecule that can then go back into the fuel while at the same time removing the sulfur. The physiological role of this enzyme system is to obtain sulfur for growth; in fact, Rhodococcus sp. IGTS8 can use dibenzothiophene as a sole source of sulfur."
The following is a text-format dibenzothiophene desulfurization pathway map. An organism which can initiate the pathway is given, but other organisms may also carry out later steps. Follow the links for more information on compounds or reactions. This is the first pathway to have its map also available in graphic (12k) format.
Organisms known to start this pathway: Rhodococcus sp. IGTS8.

Reactions in order from the starting compound:
1. DBT monooxygenase (EC 1.14.13.-): Dibenzothiophene (c1ccc2c(c1)sc1ccccc21) + O2 + NADH => Dibenzothiophene-5-oxide (O=s1c2ccccc2c2ccccc12) + OH- + NAD+; rule bt0162: disubstituted Sulfide to disubstituted Sulfoxide; reference: Gray KA, Pogrebinsky OS, Mrachko GT, Xi L, Monticello DJ, Squires CH. Nat Biotechnol (1996) 14(13): 1705-9.
2. DBT monooxygenase (EC 1.14.13.-): Dibenzothiophene-5-oxide (O=s1c2ccccc2c2ccccc12) + O2 + NADH => Dibenzothiophene-5,5-dioxide (O=S1(=O)c2ccccc2-c2ccccc12) + OH- + NAD+; rule bt0193: di-[C,O]-substituted Sulfoxide to di-[C,O]-substituted Sulfone; reference: Gray KA, Pogrebinsky OS, Mrachko GT, Xi L, Monticello DJ, Squires CH. Nat Biotechnol (1996) 14(13): 1705-9.
3. dibenzothiophene-5,5-dioxide monooxygenase (EC 1.14.13.-): Dibenzothiophene-5,5-dioxide (O=S1(=O)c2ccccc2-c2ccccc12) + O2 + 2NADH + H+ => 2'-Hydroxybiphenyl-2-sulfinate (Oc1ccccc1-c1ccccc1S([O-])=O) + 2NAD+ + H2O; rule bt0284: Benzothiophene-S,S-dioxide derivative to 2-Hydroxyphenyl-2-ethenesulfonate derivative; reference: Oldfield C, Pogrebinsky O, Simmonds J, Olson ES, Kulpa CF. Microbiology (1997) 143 ( Pt 9): 2961-73.
4. 2'-hydroxybiphenyl-2-sulfinate desulfinase (EC 3.13.1.3): 2'-Hydroxybiphenyl-2-sulfinate (Oc1ccccc1-c1ccccc1S([O-])=O) + H2O => 2-Hydroxybiphenyl (Oc1ccccc1-c1ccccc1) + HSO3-; rule bt0195: substituted Sulfinate to Sulfite + RH; reference: Gray KA, Pogrebinsky OS, Mrachko GT, Xi L, Monticello DJ, Squires CH. Nat Biotechnol (1996) 14(13): 1705-9.

Text map:
        Dibenzothiophene
     Rhodococcus sp. IGTS8
               |
               |
               | dibenzothiophene
               | monooxygenase
               |
               |
               v
    Dibenzothiophene-5-oxide
               |
               |
               | dibenzothiophene
               | monooxygenase
               |
               |
               v
  Dibenzothiophene-5,5-dioxide
               |
               |
               | dibenzothiophene-5,5-dioxide
               | monooxygenase
               |
               |
               v
 2'-Hydroxybiphenyl-2-sulfinate
               |
               |
               | 2'-Hydroxybiphenyl-
               | 2-sulfinate sulfinolyase
               |
               |
               v
       2-Hydroxybiphenyl
               |
               |
               |
               v
             to the
        Biphenyl Pathway